FXYD1 (Homo sapiens): relations recorded in PhosphoSitePlus

FXYD1 has its phosphorylation controlled by PRKACA [PMID 15621037, 16155364, 16608841, 16943195, 19764811, 20166139 and 10 more]; PRKCA [PMID 15621037, 16608841, 16943195, 21220422, 21653224, 21957166 and 5 more].